Phosphates
Xenopus laevis, Comparative Toxicogenomics Database, MeSH D010710

Interactions in context:
- SLC12A6 protein results in increased transport of Phosphates (PMID 11443066)
